Planar cell polarity pathway (PCP pathway, non-canonical pathway) cascade
Various facets of vertebrate cilia: motility, signaling, and role in adult neurogenesis. Shihhui Huang, et al. Proc Jpn Acad Ser B Phys Biol Sci. 2009 Oct;85(8):324-336. PMC3621569, F6

The planar cell polarity pathway (PCP pathway, non-canonical pathway) cascade. The extracellular ligands (Wnt11/5a, etc.) bind to the membrane protein/receptor (Frizzled, Vangl2, Celsr1), then activate the PCP pathway and influence the dynamics of the actin cytoskeleton, thus controlling cell polarity. Core PCP proteins (in color): Frizzled, Vangl2, Fmi/Celsr1, Diversin, Dishevelled, and Prickle. PCP effectors (gray): Daam1, RhoA, Rok2, and JNK.

Automatic matches of the figure's words to Homo sapiens gene names (unchecked): WNT5A, WNT11, VANGL2, CELSR1, DAAM1, RHOA
